Pathway: NAD(+) biosynthesis
Organism: Buchnera aphidicola subsp. Acyrthosiphon pisum (strain 5A)

Class: Cofactor biosynthesis

Sub-pathway: nicotinate D-ribonucleotide from nicotinate
Step 1 of 1: Nicotinate phosphoribosyltransferase, gene pncB (BUAP5A_354), UniProt B8D9E6, EC 6.3.4.21
  5-phospho-alpha-D-ribose 1-diphosphate + nicotinate + ATP + H2O = nicotinate beta-D-ribonucleotide + ADP + phosphate + diphosphate [RHEA:36163]
  Function: Catalyzes the synthesis of beta-nicotinate D-ribonucleotide from nicotinate and 5-phospho-D-ribose 1-phosphate at the expense of ATP.
  Evidence for the pathway: by sequence model

Sub-pathway: deamido-NAD(+) from nicotinate D-ribonucleotide
Step 1 of 1: Probable nicotinate-nucleotide adenylyltransferase, gene nadD (BUAP5A_439), UniProt B8D9M4, EC 2.7.7.18
  nicotinate beta-D-ribonucleotide + ATP + H(+) = deamido-NAD(+) + diphosphate [RHEA:22860]
  Function: Catalyzes the reversible adenylation of nicotinate mononucleotide (NaMN) to nicotinic acid adenine dinucleotide (NaAD).
  Evidence for the pathway: by sequence model

Sub-pathway: NAD(+) from deamido-NAD(+) (ammonia route)
Step 1 of 1: NH(3)-dependent NAD(+) synthetase, gene nadE (BUAP5A_171), UniProt B8D8X4, EC 6.3.1.5
  deamido-NAD(+) + NH4(+) + ATP = AMP + diphosphate + NAD(+) + H(+) [RHEA:21188]
  Evidence for the pathway: by sequence model
